Charged-LYS-tRNAs (cpd26699) in ModelSEED biochemistry

formula C34H48N13O22P3R, charge -1; SMILES *OP(=O)([O-])OC[C@H]1O[C@@H](n2ccc(N)nc2=O)[C@H](O)[C@@H]1OP(=O)([O-])OC[C@H]1O[C@@H](n2ccc(N)nc2=O)[C@H](O)[C@@H]1OP(=O)([O-])OC[C@H]1O[C@@H](n2cnc3c(N)ncnc32)[C@H](O)[C@@H]1OC(=O)[C@@H]([NH3+])CCCC[NH3+]

Synonyms: an L-lysyl-[tRNALys]

MetaCyc Charged-LYS-tRNAs

Formed in:
- ATP + L-Lysine + LYS-tRNAs <=> PPi + AMP + H+ + Charged-LYS-tRNAs (rxn20058, EC 6.1.1.6)
Consumed in:
- H+ + Charged-LYS-tRNAs + L-1-PHOSPHATIDYL-GLYCEROL <=> 3-Phosphatidyl-1'-(3'-O-L-lysyl)glycerol + LYS-tRNAs (rxn20065, EC 2.3.2.3)